Eperisone hydrochloride (JP19)
KEGG drug D01671
Also called: Epenard (TN)

Properties
* Formula: C17H25NO. HCl
* Exact mass: 295.1703
* Mol weight: 295.85

Efficacy
* Antispasmodic, Muscle relaxant

Class
* Musculo-skeletal system agent
* DG02029  Muscle relaxant
* DG01974  Centrally acting muscle relaxant

Classification
* Anatomical Therapeutic Chemical (ATC) classification > M MUSCULO-SKELETAL SYSTEM > M03 MUSCLE RELAXANTS > M03B MUSCLE RELAXANTS, CENTRALLY ACTING AGENTS > M03BX Other centrally acting agents > M03BX09 Eperisone
* Therapeutic category of drugs in Japan > 1  Agents affecting nervous system and sensory organs > 12  Agents affecting peripheral nervous system > 124  Antispasmodics > 1249  Others
* Drug groups > Musculo-skeletal system agent > DG02029  Muscle relaxant > DG01974  Centrally acting muscle relaxant > DG00776  Eperisone
* Drugs listed in the Japanese Pharmacopoeia > Chemicals

Comment
* Therapeutic category: 1249
* ATC code: M03BX09
* Chemical structure group: DG00776
* Product (DG00776): D01671<JP>

Cross-references
* CAS: 56839-43-1
* PubChem: 7848734
* ChEBI: 31540
* LigandBox: D01671
* J-GLOBAL: J366.543G
